Fam20c (FAM20C, golgi associated secretory pathway kinase)
Rattus norvegicus, PhosphoSitePlus kinase-substrate dataset

Notation: residue and position, then seven residues on each side, with modifiable residues in lower case

Substrates (1):
- Scg5 (secretogranin V): T97 PNIVAELtGDNIPKD in Secretogranin_V (in vivo, human kinase); T135 CLENAPDtAEFsREF in Secretogranin_V (in vivo, human kinase)
